Ortholog: O-phospho-L-threonine phospho-lyase
KEGG ortholog K06037
Symbol: THNSL2
EC: 4.2.3.-

## Functional classification
- KEGG Orthology (KO) > Not Included in Pathway or Brite > Unclassified: metabolism > Enzymes with EC numbers
- Enzymes > 4. Lyases > 4.2  Carbon-oxygen lyases > 4.2.3  Acting on phosphates > 4.2.3.-

## Genes in model organisms
- Homo sapiens (human): THNSL2
- Mus musculus (house mouse): Thnsl2
- Rattus norvegicus (rat): Thnsl2
- Danio rerio (zebrafish): thnsl2

## References
- Donini S et al. A threonine synthase homolog from a mammalian genome. Biochem Biophys Res Commun 350:922-8 (2006) doi:10.1016/j.bbrc.2006.09.112
